# Phosphate transport system permease protein pstC (pstC, b3727, UniProt P0AGH8)

Organism: Escherichia coli K-12 MG1655
Location: Cell inner membrane; Multi-pass membrane protein
General function: Involved in transporter activity
Specific function: Part of the binding-protein-dependent transport system for phosphate; probably responsible for the translocation of the substrate across the membrane

## Metabolites
Adenosine triphosphate; ADP; Hydrogen ion; Phosphate; Water

## Gene Ontology
Component: cell part; integral to membrane; intrinsic to membrane; membrane; membrane part
Function: anion transmembrane transporter activity; inorganic anion transmembrane transporter activity; inorganic phosphate transmembrane transporter activity; ion transmembrane transporter activity; phosphate transmembrane transporter activity; substrate-specific transmembrane transporter activity; transmembrane transporter activity; transporter activity
Process: anion transport; establishment of localization; inorganic anion transport; ion transport; phosphate transport; transport

## References
PMID 2993631, PMID 9278503, PMID 7686882, PMID 15919996, PMID 16738553, PMID 3881386, PMID 1447208